Fabp1, Scp2 mouse PMID:26541319
GO-CAM causal activity model. Organism: Mus musculus.
Gene products: Fabp1, Scp2

Steps, upstream to downstream:
1. activity of Fabp1 [PMID 26541319]
   is causally upstream of or within step 2 (bile acid metabolic process) [PMID 26541319]
2. bile acid metabolic process
   occurs in: bile [PMID 26541319]
   female mice
3. activity of Scp2 [PMID 26541319]
   is causally upstream of or within step 4 (bile acid metabolic process) [PMID 26541319]
4. bile acid metabolic process
   occurs in: bile [PMID 26541319]
   female mice
5. activity of Fabp1 [PMID 26541319]
   is causally upstream of or within step 6 (bile acid metabolic process) [PMID 26541319]
6. bile acid metabolic process
   occurs in: liver [PMID 26541319]
   female mice
7. activity of Scp2 [PMID 26541319]
   is causally upstream of or within step 8 (phospholipid metabolic process) [PMID 26541319]
8. phospholipid metabolic process
   occurs in: bile [PMID 26541319]
   female mice
9. activity of Fabp1 [PMID 26541319]
   is causally upstream of or within step 10 (gene expression) [PMID 26541319]
10. gene expression
   occurs in: liver [PMID 26541319]
   female mice expression of the major bile acid synthetic enzymes
11. activity of Scp2 [PMID 26541319]
   is causally upstream of or within step 12 (gene expression) [PMID 26541319]
12. gene expression
   occurs in: liver [PMID 26541319]
   female mice expression of the major bile acid synthetic enzymes